A logical model (Homo sapiens)


Species
- Complex 1_complex: symbol csa20; levels 0-1; GO:0045271
- mtDNA encoded OXPHOS units_complex_mitochondrial matrix: symbol csa60; levels 0-1
- OXPHOS factors_complex: symbol csa44; levels 0-1
- complex 2_complex_mitochondrial matrix: symbol csa24; levels 0-1; GO:0045273
- complex 3_complex: symbol csa34; levels 0-1; GO:0045275
- complex 2_complex_mitochondrial matrix: symbol csa84; levels 0-1; GO:0045273
- ATP Synthase_complex: symbol csa47; levels 0-1; GO:0005753
- mtDNA encoded OXPHOS units_complex_mitochondrial matrix: symbol csa98; levels 0-1; fixed
- complex 4_complex: symbol csa35; levels 0-1; GO:0045277
- paraquat dication_complex: symbol csa50; levels 0-1
- MT tRNAs_complex: symbol csa55; levels 0-1
- Mt-dNTP pool_complex: symbol csa52; levels 0-1; fixed
- Mt-tRNA synthetase_complex: symbol csa53; levels 0-1; fixed
- Mt translation_complex: symbol csa58; levels 0-1; fixed
- Mt-DNA repair_complex: symbol csa54; levels 0-1; fixed
- Mt replication_complex: symbol csa57; levels 0-1; fixed; GO:0006264
- Nsp8-affected Mt ribosomal proteins_complex: symbol csa90; levels 0-1
- MT transcription_complex: symbol csa56; levels 0-1; fixed
- mtDNA encoded OXPHOS units_complex_mitochondrial matrix: symbol csa103; levels 0-1; fixed
- Mt ribosomal proteins_complex: symbol csa51; levels 0-1; fixed
- TOM complex_complex: symbol csa92; levels 0-1; fixed; GO:0005742
- TIM22 complex_complex: symbol csa93; levels 0-1; GO:0042721
- TIM23 complex_complex: symbol csa94; levels 0-1; fixed; GO:0005744
- TIM9-TIM10 complex_complex: symbol csa95; levels 0-1; GO:0042719
- PRDX_complex: symbol csa97; levels 0-1; fixed
- NADH_simple_molecule: symbol sa2; levels 0-1; fixed; CHEBI:16908
- NAD+_simple_molecule: symbol sa3; levels 0-1; CHEBI:15846
- Q_simple_molecule_mitochondrial matrix: symbol sa6; levels 0-1; CHEBI:16389
- Cyt C_mitochondrial matrix: symbol sa13; levels 0-1; fixed; UniProt P99999 CYCS
- H+_ion_Intermembrane space: symbol sa18; levels 0-1; CHEBI:29235
- H+_ion_mitochondrial matrix: symbol sa19; levels 0-1; fixed; CHEBI:29235
- H+_ion_Intermembrane space: symbol sa20; levels 0-1; CHEBI:29235
- O^_2-_endsuper__simple_molecule: symbol sa23; levels 0-1; CHEBI:29356
- O_2__simple_molecule_mitochondrial matrix: symbol sa24; levels 0-1; fixed; CHEBI:15379
- ADP_simple_molecule: symbol sa30; levels 0-1; fixed; CHEBI:16761
- Pi_simple_molecule: symbol sa32; levels 0-1; fixed; CHEBI:18367
- ATP_simple_molecule: symbol sa33; levels 0-1; CHEBI:15422
- SIRT3_mitochondrial matrix: symbol sa205; levels 0-1; fixed; UniProt Q9NTG7 SIRT3
- Q_simple_molecule_mitochondrial matrix: symbol sa219; levels 0-1; fixed; CHEBI:16389
- QH_2__simple_molecule_mitochondrial matrix: symbol sa220; levels 0-1; CHEBI:17976
- Cyt C_mitochondrial matrix: symbol sa253; levels 0-1; UniProt P99999 CYCS
- QH_2__simple_molecule_mitochondrial matrix: symbol sa255; levels 0-1; fixed; CHEBI:17976
- H+_ion_mitochondrial matrix: symbol sa335; levels 0-1; CHEBI:29235
- superoxide_simple_molecule_mitochondrial matrix: symbol sa354; levels 0-1; CHEBI:1842
- H_2_O_2__simple_molecule: symbol sa355; levels 0-1; CHEBI:16240
- H_2_O_simple_molecule_mitochondrial matrix: symbol sa356; levels 0-1; CHEBI:15377
- SOD2: symbol sa358; levels 0-1; UniProt P04179 SOD2
- SIRT3_mitochondrial matrix: symbol sa359; levels 0-1; fixed; UniProt Q9NTG7 SIRT3
- superoxide_simple_molecule_mitochondrial matrix: symbol sa360; levels 0-1; CHEBI:1842
- O_2__simple_molecule_mitochondrial matrix: symbol sa361; levels 0-1; fixed; CHEBI:15379
- ROS_simple_molecule: symbol sa362; levels 0-1
- HO_simple_molecule: symbol sa363; levels 0-1
- hydroxide_simple_molecule: symbol sa364; levels 0-1; CHEBI:16234
- Fe2+_ion_mitochondrial matrix: symbol sa365; levels 0-1; fixed; CHEBI:29033
- Fe3+_ion_mitochondrial matrix: symbol sa366; levels 0-1; CHEBI:29034
- Fe2+_ion_mitochondrial matrix: symbol sa367; levels 0-1; fixed; CHEBI:29033
- Fe3+_ion_mitochondrial matrix: symbol sa368; levels 0-1; CHEBI:29034
- H_2_O_simple_molecule_mitochondrial matrix: symbol sa369; levels 0-1; CHEBI:15377
- H+_ion_mitochondrial matrix: symbol sa370; levels 0-1; CHEBI:29235
- H+_ion_mitochondrial matrix: symbol sa371; levels 0-1; fixed; CHEBI:29235
- SOD1: symbol sa372; levels 0-1; fixed; UniProt P00441 SOD1
- H+_ion_mitochondrial matrix: symbol sa373; levels 0-1; fixed; CHEBI:29235
- O_2__simple_molecule_mitochondrial matrix: symbol sa374; levels 0-1; CHEBI:15379
- Fe3+_ion_mitochondrial matrix: symbol sa376; levels 0-1; fixed; CHEBI:29034
- GPX1: symbol sa378; levels 0-1; fixed; UniProt P07203 GPX1
- GPX4: symbol sa379; levels 0-1; fixed; UniProt P36969 GPX4
- glutathione disulfide_simple_molecule: symbol sa380; levels 0-1; CHEBI:58297
- glutathione_simple_molecule: symbol sa381; levels 0-1; CHEBI:16856
- NADPH_simple_molecule_mitochondrial matrix: symbol sa382; levels 0-1; fixed; CHEBI:16474
- NADP(+)_simple_molecule_mitochondrial matrix: symbol sa383; levels 0-1; CHEBI:18009
- GSR: symbol sa384; levels 0-1; fixed; UniProt P00390 GSR
- CAT: symbol sa385; levels 0-1; fixed; UniProt P04040 CAT
- TXN2_mitochondrial matrix: symbol sa391; levels 0-1; UniProt Q99757 TXN2
- TXN2_mitochondrial matrix: symbol sa392; levels 0-1; UniProt Q99757 TXN2
- TXNRD2: symbol sa393; levels 0-1; fixed; UniProt Q9NNW7 TXNRD2
- NADP(+)_simple_molecule_mitochondrial matrix: symbol sa394; levels 0-1; CHEBI:18009
- NADPH_simple_molecule_mitochondrial matrix: symbol sa395; levels 0-1; fixed; CHEBI:16474
- paraquat_simple_molecule: symbol sa397; levels 0-1; CHEBI:34905
- mt mRNA_rna: symbol sa459; levels 0-1; CHEBI:33699
- TFAM: symbol sa460; levels 0-1; fixed; UniProt Q00059 TFAM
- mt DNA damage_phenotype: symbol sa461; levels 0-1; fixed
- mt DNA replication_phenotype: symbol sa463; levels 0-1
- Nsp8: symbol sa494; levels 0-1; fixed
- Orf9c: symbol sa498; levels 0-1; fixed
- Nsp7: symbol sa499; levels 0-1; fixed
- TCA_phenotype: symbol sa500; levels 0-1; fixed
- H+_ion_Intermembrane space: symbol sa644; levels 0-1; CHEBI:29235
- H+_ion_mitochondrial matrix: symbol sa649; levels 0-1; CHEBI:29235
- mt DNA_gene: symbol sa652; levels 0-1; GO:0000262
- damaged mt DNA_gene: symbol sa653; levels 0-1
- NDUFB9: symbol sa661; levels 0-1
- NDUFA1: symbol sa665; levels 0-1
- ECSIT: symbol sa667; levels 0-1
- ACAD9: symbol sa668; levels 0-1
- NDUFAF7: symbol sa669; levels 0-1
- precursor protein N-terminus binding: symbol sa690; levels 0-1; GO:0047485
- ORF9b: symbol sa691; levels 0-1; fixed
- TRMT1: symbol sa692; levels 0-1; fixed
- Nsp5: symbol sa693; levels 0-1; fixed
- NSP4: symbol sa695; levels 0-1; fixed
- TIMM29: symbol sa700; levels 0-1; fixed
- ATP5MG: symbol sa710; levels 0-1; fixed
- Nsp6: symbol sa713; levels 0-1; fixed
- H+_ion_mitochondrial matrix: symbol sa377; levels 0-1; CHEBI:29235
- Fe2+_ion_mitochondrial matrix: symbol sa375; levels 0-1; CHEBI:29033

Logical rules
- Complex 1_complex: level 1 if sa665 = 1 and sa661 = 1 and csa98 = 1 and csa44 = 1 or sa2 = 1 and csa20 = 1; otherwise 0
   inputs: NDUFA1 (activates), NDUFB9 (activates), mtDNA encoded OXPHOS units_complex_mitochondrial matrix (csa98) (activates), OXPHOS factors_complex (activates), NADH_simple_molecule (activates), Complex 1_complex (activates)
   PMID 23149385, PMID 30030361, PMID 19355884
- mtDNA encoded OXPHOS units_complex_mitochondrial matrix (csa60): level 1 if (csa58 = 1 or csa51 = 1 or csa90 = 1) and sa459 = 1; otherwise 0
   inputs: mt mRNA_rna (activates), Mt translation_complex (activates), Mt ribosomal proteins_complex (activates), Nsp8-affected Mt ribosomal proteins_complex (activates)
   PMID 23149385
- OXPHOS factors_complex: level 1 if sa668 = 1 and sa667 = 1 and sa669 = 1; otherwise 0
   inputs: ACAD9 (activates), ECSIT (activates), NDUFAF7 (activates)
   PMID 30030361, PMID 23149385
- complex 2_complex_mitochondrial matrix (csa24): level 1 if sa205 = 1 or csa44 = 1 or csa84 = 1 and sa219 = 1 and csa20 = 1; otherwise 0
   inputs: SIRT3_mitochondrial matrix (sa205) (activates), OXPHOS factors_complex (activates), complex 2_complex_mitochondrial matrix (csa84) (activates), Q_simple_molecule_mitochondrial matrix (sa219) (activates), Complex 1_complex (activates)
   PMID 25991374
- complex 3_complex: level 1 if csa103 = 1 and csa44 = 1 or csa20 = 1 and sa219 = 1; otherwise 0
   inputs: mtDNA encoded OXPHOS units_complex_mitochondrial matrix (csa103) (activates), OXPHOS factors_complex (activates), Complex 1_complex (activates), Q_simple_molecule_mitochondrial matrix (sa219) (activates)
   PMID 23149385, PMID 30030361
- complex 2_complex_mitochondrial matrix (csa84): level 1 if csa24 = 1 and sa500 = 1; otherwise 0
   inputs: complex 2_complex_mitochondrial matrix (csa24) (activates), TCA_phenotype (activates)
   PMID 31082116
- ATP Synthase_complex: level 1 if sa20 = 1 or sa644 = 1 or sa18 = 1 or sa710 = 1 and sa713 = 0; otherwise 0
   inputs: H+_ion_Intermembrane space (sa20) (activates), H+_ion_Intermembrane space (sa644) (activates), H+_ion_Intermembrane space (sa18) (activates), ATP5MG (activates), Nsp6 (inhibits)
- complex 4_complex: level 1 if csa103 = 1 and csa44 = 1 or csa34 = 1 and sa253 = 1; otherwise 0
   inputs: mtDNA encoded OXPHOS units_complex_mitochondrial matrix (csa103) (activates), OXPHOS factors_complex (activates), complex 3_complex (activates), Cyt C_mitochondrial matrix (sa253) (activates)
   PMID 30030361, PMID 23149385
- paraquat dication_complex: level 1 if sa397 = 1 and sa361 = 1; otherwise 0
   inputs: paraquat_simple_molecule (activates), O_2__simple_molecule_mitochondrial matrix (sa361) (activates)
   PMID 26336579
- MT tRNAs_complex: level 1 if (csa53 = 1 or sa692 = 1) and sa652 = 1; otherwise 0
   inputs: mt DNA_gene (activates), Mt-tRNA synthetase_complex (activates), TRMT1 (activates)
   PMID 23149385
- Nsp8-affected Mt ribosomal proteins_complex: level 1 if sa494 = 0; otherwise 0
   inputs: Nsp8 (inhibits)
- TIM22 complex_complex: level 1 if sa700 = 1 and sa695 = 0; otherwise 0
   inputs: TIMM29 (activates), NSP4 (inhibits)
- TIM9-TIM10 complex_complex: level 1 if sa695 = 0; otherwise 0
   inputs: NSP4 (inhibits)
- NAD+_simple_molecule: level 1 if sa2 = 1 and csa20 = 1; otherwise 0
   inputs: NADH_simple_molecule (activates), Complex 1_complex (activates)
   PMID 19355884
- Q_simple_molecule_mitochondrial matrix (sa6): level 1 if sa24 = 1 and sa13 = 1 and sa19 = 1 and sa255 = 1 and csa34 = 1; otherwise 0
   inputs: O_2__simple_molecule_mitochondrial matrix (sa24) (activates), Cyt C_mitochondrial matrix (sa13) (activates), H+_ion_mitochondrial matrix (sa19) (activates), QH_2__simple_molecule_mitochondrial matrix (sa255) (activates), complex 3_complex (activates)
   PMID 25991374
- H+_ion_Intermembrane space (sa18): level 1 if csa20 = 1; otherwise 0
   inputs: Complex 1_complex (activates)
   PMID 29464561
- H+_ion_Intermembrane space (sa20): level 1 if sa24 = 1 and sa13 = 1 and sa19 = 1 and sa255 = 1 and csa34 = 1; otherwise 0
   inputs: O_2__simple_molecule_mitochondrial matrix (sa24) (activates), Cyt C_mitochondrial matrix (sa13) (activates), H+_ion_mitochondrial matrix (sa19) (activates), QH_2__simple_molecule_mitochondrial matrix (sa255) (activates), complex 3_complex (activates)
   PMID 25991374
- O^_2-_endsuper__simple_molecule: level 1 if sa24 = 1 and sa13 = 1 and sa19 = 1 and sa255 = 1 and csa34 = 1; otherwise 0
   inputs: O_2__simple_molecule_mitochondrial matrix (sa24) (activates), Cyt C_mitochondrial matrix (sa13) (activates), H+_ion_mitochondrial matrix (sa19) (activates), QH_2__simple_molecule_mitochondrial matrix (sa255) (activates), complex 3_complex (activates)
   PMID 25991374
- ATP_simple_molecule: level 1 if (csa47 = 1 or sa335 = 1) and sa30 = 1 and sa32 = 1; otherwise 0
   inputs: ADP_simple_molecule (activates), Pi_simple_molecule (activates), ATP Synthase_complex (activates), H+_ion_mitochondrial matrix (sa335) (activates)
   PMID 25991374
- QH_2__simple_molecule_mitochondrial matrix (sa220): level 1 if csa84 = 1 and sa219 = 1 and csa20 = 1; otherwise 0
   inputs: complex 2_complex_mitochondrial matrix (csa84) (activates), Q_simple_molecule_mitochondrial matrix (sa219) (activates), Complex 1_complex (activates)
   PMID 25991374
- Cyt C_mitochondrial matrix (sa253): level 1 if sa24 = 1 and sa13 = 1 and sa19 = 1 and sa255 = 1 and csa34 = 1; otherwise 0
   inputs: O_2__simple_molecule_mitochondrial matrix (sa24) (activates), Cyt C_mitochondrial matrix (sa13) (activates), H+_ion_mitochondrial matrix (sa19) (activates), QH_2__simple_molecule_mitochondrial matrix (sa255) (activates), complex 3_complex (activates)
   PMID 25991374
- H+_ion_mitochondrial matrix (sa335): level 1 if csa47 = 1; otherwise 0
   inputs: ATP Synthase_complex (activates)
- superoxide_simple_molecule_mitochondrial matrix (sa354): level 1 if sa355 = 1 and sa364 = 1 or sa374 = 1; otherwise 0
   inputs: H_2_O_2__simple_molecule (activates), hydroxide_simple_molecule (activates), O_2__simple_molecule_mitochondrial matrix (sa374) (activates)
   PMID 26071769, PMID 26071769
- H_2_O_2__simple_molecule: level 1 if sa354 = 1 and sa373 = 1 and sa372 = 1 or sa360 = 1 and sa371 = 1 and sa358 = 1; otherwise 0
   inputs: superoxide_simple_molecule_mitochondrial matrix (sa354) (activates), H+_ion_mitochondrial matrix (sa373) (activates), SOD1 (activates), superoxide_simple_molecule_mitochondrial matrix (sa360) (activates), H+_ion_mitochondrial matrix (sa371) (activates), SOD2 (activates)
   PMID 26071769, PMID 26071769
- H_2_O_simple_molecule_mitochondrial matrix (sa356): level 1 if sa355 = 1 and sa392 = 1 and csa97 = 1 or (sa379 = 1 or sa378 = 1) and sa355 = 1 and sa381 = 1 or sa355 = 1 and sa385 = 1; otherwise 0
   inputs: H_2_O_2__simple_molecule (activates), TXN2_mitochondrial matrix (sa392) (activates), PRDX_complex (activates), glutathione_simple_molecule (activates), GPX4 (activates), GPX1 (activates), CAT (activates)
   PMID 26071769, PMID 26071769, PMID 29464561
- SOD2: level 1 if sa359 = 1; otherwise 0
   inputs: SIRT3_mitochondrial matrix (sa359) (activates)
   PMID 26071769
- superoxide_simple_molecule_mitochondrial matrix (sa360): level 1 if sa361 = 1 or sa397 = 1 and sa361 = 1; otherwise 0
   inputs: O_2__simple_molecule_mitochondrial matrix (sa361) (activates), paraquat_simple_molecule (activates)
   PMID 26071769, PMID 26336579
- ROS_simple_molecule: level 1 if sa360 = 1 or sa354 = 1 or sa364 = 1 or sa355 = 1; otherwise 0
   inputs: superoxide_simple_molecule_mitochondrial matrix (sa360) (activates), superoxide_simple_molecule_mitochondrial matrix (sa354) (activates), hydroxide_simple_molecule (activates), H_2_O_2__simple_molecule (activates)
   PMID 26071769, PMID 26071769, PMID 26071769, PMID 26071769
- HO_simple_molecule: level 1 if sa355 = 1 and sa365 = 1 or sa364 = 1 and sa367 = 1; otherwise 0
   inputs: H_2_O_2__simple_molecule (activates), Fe2+_ion_mitochondrial matrix (sa365) (activates), hydroxide_simple_molecule (activates), Fe2+_ion_mitochondrial matrix (sa367) (activates)
   PMID 26071769, PMID 26071769
- hydroxide_simple_molecule: level 1 if sa355 = 1 and sa365 = 1; otherwise 0
   inputs: H_2_O_2__simple_molecule (activates), Fe2+_ion_mitochondrial matrix (sa365) (activates)
   PMID 26071769
- Fe3+_ion_mitochondrial matrix (sa366): level 1 if sa355 = 1 and sa365 = 1; otherwise 0
   inputs: H_2_O_2__simple_molecule (activates), Fe2+_ion_mitochondrial matrix (sa365) (activates)
   PMID 26071769
- Fe3+_ion_mitochondrial matrix (sa368): level 1 if sa364 = 1 and sa367 = 1; otherwise 0
   inputs: hydroxide_simple_molecule (activates), Fe2+_ion_mitochondrial matrix (sa367) (activates)
   PMID 26071769
- H_2_O_simple_molecule_mitochondrial matrix (sa369): level 1 if sa355 = 1 and sa364 = 1; otherwise 0
   inputs: H_2_O_2__simple_molecule (activates), hydroxide_simple_molecule (activates)
   PMID 26071769
- H+_ion_mitochondrial matrix (sa370): level 1 if sa355 = 1 and sa364 = 1; otherwise 0
   inputs: H_2_O_2__simple_molecule (activates), hydroxide_simple_molecule (activates)
   PMID 26071769
- O_2__simple_molecule_mitochondrial matrix (sa374): level 1 if sa354 = 1 and sa376 = 1; otherwise 0
   inputs: superoxide_simple_molecule_mitochondrial matrix (sa354) (activates), Fe3+_ion_mitochondrial matrix (sa376) (activates)
   PMID 26071769
- glutathione disulfide_simple_molecule: level 1 if (sa379 = 1 or sa378 = 1) and sa355 = 1 and sa381 = 1; otherwise 0
   inputs: H_2_O_2__simple_molecule (activates), glutathione_simple_molecule (activates), GPX4 (activates), GPX1 (activates)
   PMID 26071769
- glutathione_simple_molecule: level 1 if sa380 = 1 and sa382 = 1 and sa384 = 1; otherwise 0
   inputs: glutathione disulfide_simple_molecule (activates), NADPH_simple_molecule_mitochondrial matrix (sa382) (activates), GSR (activates)
   PMID 26071769
- NADP(+)_simple_molecule_mitochondrial matrix (sa383): level 1 if sa380 = 1 and sa382 = 1 and sa384 = 1; otherwise 0
   inputs: glutathione disulfide_simple_molecule (activates), NADPH_simple_molecule_mitochondrial matrix (sa382) (activates), GSR (activates)
   PMID 26071769
- TXN2_mitochondrial matrix (sa391): level 1 if sa355 = 1 and sa392 = 1 and csa97 = 1; otherwise 0
   inputs: H_2_O_2__simple_molecule (activates), TXN2_mitochondrial matrix (sa392) (activates), PRDX_complex (activates)
   PMID 26071769
- TXN2_mitochondrial matrix (sa392): level 1 if sa391 = 1 and sa395 = 1 and sa393 = 1; otherwise 0
   inputs: TXN2_mitochondrial matrix (sa391) (activates), NADPH_simple_molecule_mitochondrial matrix (sa395) (activates), TXNRD2 (activates)
   PMID 12032145
- NADP(+)_simple_molecule_mitochondrial matrix (sa394): level 1 if sa391 = 1 and sa395 = 1 and sa393 = 1; otherwise 0
   inputs: TXN2_mitochondrial matrix (sa391) (activates), NADPH_simple_molecule_mitochondrial matrix (sa395) (activates), TXNRD2 (activates)
   PMID 12032145
- paraquat_simple_molecule: level 1 if (sa360 = 1 or csa20 = 1) and csa50 = 1; otherwise 0
   inputs: paraquat dication_complex (activates), superoxide_simple_molecule_mitochondrial matrix (sa360) (activates), Complex 1_complex (activates)
   PMID 26336579, PMID 18039652
- mt mRNA_rna: level 1 if (sa460 = 1 or csa56 = 1) and sa652 = 1 and sa653 = 0; otherwise 0
   inputs: mt DNA_gene (activates), TFAM (activates), MT transcription_complex (activates), damaged mt DNA_gene (inhibits)
   PMID 23149385
- mt DNA replication_phenotype: level 1 if sa460 = 1 or csa57 = 1 or csa52 = 1; otherwise 0
   inputs: TFAM (activates), Mt replication_complex (activates), Mt-dNTP pool_complex (activates)
   PMID 23149385, PMID 23149385, PMID 23149385
- H+_ion_Intermembrane space (sa644): level 1 if csa34 = 1; otherwise 0
   inputs: complex 3_complex (activates)
- H+_ion_mitochondrial matrix (sa649): level 1 if sa2 = 1 and csa20 = 1; otherwise 0
   inputs: NADH_simple_molecule (activates), Complex 1_complex (activates)
   PMID 19355884
- mt DNA_gene: level 1 if sa463 = 1 and sa461 = 0 or (sa460 = 1 or csa54 = 1 or csa52 = 1) and sa653 = 1; otherwise 0
   inputs: mt DNA damage_phenotype (inhibits), mt DNA replication_phenotype (activates), damaged mt DNA_gene (activates), TFAM (activates), Mt-DNA repair_complex (activates), Mt-dNTP pool_complex (activates)
   PMID 23149385, PMID 23149385
- damaged mt DNA_gene: level 1 if sa652 = 1 and sa461 = 1; otherwise 0
   inputs: mt DNA_gene (activates), mt DNA damage_phenotype (activates)
- NDUFB9: level 1 if sa498 = 0; otherwise 0
   inputs: Orf9c (inhibits)
- NDUFA1: level 1 if sa498 = 0; otherwise 0
   inputs: Orf9c (inhibits)
- ECSIT: level 1 if sa498 = 0; otherwise 0
   inputs: Orf9c (inhibits)
- ACAD9: level 1 if sa498 = 0; otherwise 0
   inputs: Orf9c (inhibits)
- NDUFAF7: level 1 if sa499 = 0; otherwise 0
   inputs: Nsp7 (inhibits)
- precursor protein N-terminus binding: level 1 if (csa92 = 1 or csa93 = 1 or csa94 = 1 or csa95 = 1) and sa691 = 0; otherwise 0
   inputs: TOM complex_complex (activates), TIM22 complex_complex (activates), ORF9b (inhibits), TIM23 complex_complex (activates), TIM9-TIM10 complex_complex (activates)
- H+_ion_mitochondrial matrix (sa377): level 1 if sa354 = 1 and sa376 = 1; otherwise 0
   inputs: superoxide_simple_molecule_mitochondrial matrix (sa354) (activates), Fe3+_ion_mitochondrial matrix (sa376) (activates)
   PMID 26071769
- Fe2+_ion_mitochondrial matrix (sa375): level 1 if sa354 = 1 and sa376 = 1; otherwise 0
   inputs: superoxide_simple_molecule_mitochondrial matrix (sa354) (activates), Fe3+_ion_mitochondrial matrix (sa376) (activates)
   PMID 26071769

This is ETC_stable (SBML model, repository COVID-19-Causal-Reasoning/CovidPathways).

Organism: Homo sapiens